Biosynthesis of siderophore group nonribosomal peptides in Corynebacterium striatum
Subsystem of iCstrKCNa01FB23 (BioModels MODEL2304270005), a genome-scale metabolic model of Corynebacterium striatum. It holds 3 reactions and 2 genes.

reaction | equation | compartment | EC | gene rule | PMID
Isochorismate synthase | Chorismate ⇌ Isochorismate | cytosol | 5.4.4.2 | WP_086891497 | -
Isochorismatase | H2O + Isochorismate → 2,3-Dihydro-2,3-dihydroxybenzoate + Pyruvate | cytosol | 3.3.2.1 | - | -
2,3-dihydro-2,3-dihydroxybenzoate dehydrogenase | 2,3-Dihydro-2,3-dihydroxybenzoate + Nicotinamide adenine dinucleotide ⇌ 2,3-Dihydroxybenzoate + H+ + Nicotinamide adenine dinucleotide - reduced | cytosol | 1.3.1.28 | WP_086890827 | -